A biochemical reaction

[Equation]
2-Benzylmalic acid <=> 3-Benzylmalic acid

[Compounds]
* 2-Benzylmalic acid (C20653, C11H12O5)
* 3-Benzylmalic acid (C20654, C11H12O5)

[Substrate-product pairs]
* 2-Benzylmalic acid / 3-Benzylmalic acid (RC00497)

[Pathways]
* Phenylalanine, tyrosine and tryptophan biosynthesis (map00400)
* Metabolic pathways (map01100)
* 2-Oxocarboxylic acid metabolism (map01210)

This reaction is 2-benzylmalate hydro-lyase (3-benzylmalate-forming).
KEGG reaction R10501

[Enzymes]
* (EC 4.2.1.-)

[Orthologs]
* 3-benzylmalate isomerase (hphCD, K17749)

[Comment]
* possibly two-step reaction (similar to ec 4.2.1.33, R03968+R04001)
